A human disease entry

Genes
- OPLAH (5-oxoprolinase, ATP-hydrolysing)

Pathways
- Glutathione metabolism (hsa00480)

Networks
- Glutathione biosynthesis (nt06026)

Name of this disease: 5-Oxoprolinase deficiency
KEGG disease H02313
Category: Inherited metabolic disorder

5-Oxoprolinase deficiency is an extremely rare disorder of the gamma-glutamyl cycle, that represents the primary pathway for glutathione synthesis and degradation. Recently, the OPLAH mutation was reported in two siblings who suffered from 5-oxoprolinuria with a benign clinical course.

Classification
- Human diseases in ICD-11 classification > 05 Endocrine, nutritional or metabolic diseases > Metabolic disorders > Inborn errors of metabolism > 5C50  Inborn errors of amino acid or other organic acid metabolism
- Pathway-based classification of diseases > Amino acid metabolism > nt06026  Glutathione biosynthesis

Cross-references
- ICD-11: 5C50.5
- MeSH: C535322
- OMIM: 260005

References
- Almaghlouth IA et al. 5-Oxoprolinase deficiency: report of the first human OPLAH mutation. Clin Genet 82:193-6 (2012) doi:10.1111/j.1399-0004.2011.01728.x
- Calpena E et al. 5-Oxoprolinuria in Heterozygous Patients for 5-Oxoprolinase (OPLAH) Missense Changes. JIMD Rep 7:123-8 (2013) doi:10.1007/8904_2012_166
